TP53 network
Organism: Homo sapiens. WikiPathways WP1742.
Classified as: p53 signaling pathway; cancer

P53 is not a lonely genome guardian, it operates with the assistance of p73 and p63 within a complex network including distinct but complementary pathways. This protein family presents a      high level of sequence homology in its DNA binding domain. The complexity of the family has been enriched by the alternatively spliced forms of the genes. At present pathway, the alternatively spliced forms of p63 and p73 and how they interact with p53 are shown . However, little is known about the transcriptional regulation of p53 family members. Further studies will tell us whether the three genes of the family also share others regulatory activities.

Proteins on this pathway have targeted assays available via the CPTAC Assay Portal.

Steps of the pathway (the order is not curated; it follows the arrows of the diagram):
1. ATM -> ABL1 (PMID 10713716)
2. ATM is linked to TP53
3. TP53 -> MDM2
4. TP53 -> Growth arrest and apoptosis
5. TP53 -> BOK:PMAIP1:BBC3 complex
6. MDM2 -| TP53
7. TP73 -> TP73 Delta Np73:TP73zeta:TP73delta:TP73alpha:TP73gamma:TP73beta:TP73epsilon complex
8. TNFSF10 -| BID:BCL2 complex
9. TNFSF10 -> BAX
10. TNFSF10 -> TP53
11. TP73 Delta Np73 -| TP53 (PMID 11830511)
12. TP73 Delta Np73 -| (TAp63beta (TP63), TAp63gamma (TP63), TAp63alpha (TP63))
13. (TAp63beta (TP63), TAp63gamma (TP63), TAp63alpha (TP63)) -> TP53 (PMID 11423969)
14. OTX2 -> TP53 (PMID 21047732)
15. MYC -> TP53
16. MYC -> CDKN2A
17. CDKN2A -| MDM2
18. TAp63alpha (TP63) -> Apoptosis
19. SUMO1 -> TP53
20. TP63 -> (TAp63beta (TP63), TAp63gamma (TP63), TAp63alpha (TP63))
21. TP63 -> (DeltaNp63gamma (TP63), DelatNp63alpha (TP63), DeltaNp63beta (TP63))
22. (DeltaNp63gamma (TP63), DelatNp63alpha (TP63), DeltaNp63beta (TP63)) -| TP53 (PMID 9774969)
23. (DeltaNp63gamma (TP63), DelatNp63alpha (TP63), DeltaNp63beta (TP63)) -| (TAp63beta (TP63), TAp63gamma (TP63), TAp63alpha (TP63))
24. (DeltaNp63gamma (TP63), DelatNp63alpha (TP63), DeltaNp63beta (TP63)) -| IGFBP-3

Gene products (20): TP63, CDKN1A, BID, TP73, ABL1, SUMO1, BOK, BAX, PMAIP1, MYC, BCL2, TP53, CDKN2A, BBC3, GADD45A, IGFBP-3, ATM, OTX2, MDM2, TNFSF10

Diagram labels: Legend; Reduces transcriptional activity but does not induce degradation; Different isoforms of the protein
References:
- Bunt J et al. (2010) Regulation of Cell Cycle Genes and Induction of Senescence by Overexpression of OTX2 in Medulloblastoma Cell Lines. Mol Cancer Res. PMID 21047732
- Ishimoto O et al. (2002) Possible oncogenic potential of DeltaNp73: a newly identified isoform of human p73. Cancer Res. PMID 11830511
- Yuan ZM et al. (1999) p73 is regulated by tyrosine kinase c-Abl in the apoptotic response to DNA damage. Nature. PMID 10391251
- Shaul Y (2000) c-Abl: activation and nuclear targets. Cell Death Differ. PMID 10713716
- Yang A et al. (1998) p63, a p53 homolog at 3q27-29, encodes multiple products with transactivating, death-inducing, and dominant-negative activities. Mol Cell. PMID 9774969
- Dohn M et al. (2001) p63alpha and DeltaNp63alpha can induce cell cycle arrest and apoptosis and differentially regulate p53 target genes. Oncogene. PMID 11423969